Organism: Bacillus clausii KSM-K16
Source: RegPrecise 3
Regulator type: Transcription factor
Regulation mode: repressor
Size: 2 genes in 1 operons
Method: comparative genomics reconstruction; positions are relative to the first gene's start codon

Regulated operons:
- scrB-scrA. Sites: TTATGGAACCGGTTCCGAAG at -116 (score 6.2); TATTGGAACCGGTTCCTAAA at -54 (score 6.8). Genes: scrB (ABC3765): Sucrose-6-phosphate hydrolase (EC 3.2.1.26); scrA (ABC3764): Sucrose-specific PTS, IIBC component (EC 2.7.1.69).

Regulon: ScrR2 regulon
Biological process: Sucrose utilization
Effector: Sucrose-6-phosphate
Regulator family: LacI
Regulator locus tag: ABC3766
Regulog: ScrR2 - Bacillales
